Curated chemical-gene interactions, Comparative Toxicogenomics Database
Organism: Rattus norvegicus

Interactions in context:
- [the compound binds to and results in decreased activity of P2RX7 protein] which results in decreased secretion of IL1B protein (PMID 16982702)
- the compound binds to and results in decreased activity of P2RX7 protein (PMID 16982702)
- [the compound binds to and results in decreased activity of P2RX7 protein] which results in decreased susceptibility to Carrageenan (PMID 16982702)
- [the compound binds to and results in decreased activity of P2RX7 protein] which results in decreased susceptibility to Freund's Adjuvant (PMID 16982702)
- [the compound binds to and results in decreased activity of P2RX7 protein] which results in decreased susceptibility to Vincristine (PMID 16982702)

Compound: (N-(1-(((cyanoimino)(5-quinolinylamino) methyl) amino)-2,2-dimethylpropyl)-2-(3,4-dimethoxyphenyl)acetamide) (MeSH C515928)
